IL17B (interleukin 17B)
Signalling relations curated in SPIKE. Organism: Homo sapiens.

Interacts with: ENO2 (IP) [PMID 16169070]